a holo-[6-diazo-5-oxo-L-norleucine-carrier protein] (cpd49012) in ModelSEED biochemistry

formula C14H26N3O8PR2S, charge 0; SMILES *[NH2+][C@@H](COP(=O)([O-])OCC(C)(C)[C@@H](O)C(=O)NCCC(=O)NCCS)C(*)=O

MetaCyc holo-DON-Carrier-Proteins

Formed in:
- 6-diazo-5-oxo-L-norleucine + a 6-diazo-5-oxo-L-norleucyl-[6-diazo-5-oxo-L-norleucine-carrier protein] <=> H+ + 6-diazo-5-oxo-L-norleucyl-6-diazo-5-oxo-L-norleucine + a holo-[6-diazo-5-oxo-L-norleucine-carrier protein] (rxn57944)
Consumed in:
- ATP + N(alpha)-acetyl-6-diazo-5-oxo-L-norleucine + a holo-[6-diazo-5-oxo-L-norleucine-carrier protein] <=> PPi + AMP + an N-acetyl-6-diazo-5-oxo-L-norleucyl-[6-diazo-5-oxo-L-norleucine-carrier protein] (rxn57664)